MNXR186688: reaction in the MetaNetX namespace

Reaction: UDP + H(+) + beta-D-glucuronosyl-(4E)-4-methyl-6-(3-methyl-1,4-dioxonaphthalen-2-yl)hex-4-enoate = UDP-alpha-D-glucuronate + 2-methyl-3-[(2E)-5-carboxy-3-methylpent-2-enyl]-1,4-naphthoquinone
Mass and charge balanced.
EC numbers: 2.4.1

The same reaction in each source database:
- MetaCyc RXN-19679: UDP-alpha-D-glucuronate + D-glucuronosyl-(4E)-4-methyl-6-(3-methyl-1,4-dioxonaphthalen-2-yl)hex-4-enoate => beta-D-glucuronosyl-(4E)-4-methyl-6-(3-methyl-1,4-dioxonaphthalen-2-yl)hex-4-enoate + UDP
- ModelSEED rxn46102: H+ + UDPglucuronate + D-glucuronosyl-(4E)-4-methyl-6-(3-methyl-1,4-dioxonaphthalen-2-yl)hex-4-enoate = UDP + CPD-21318
